An enzyme

Reaction
  3-methyl-L-tyrosine + H2O2 = 3-hydroxy-5-methyl-L-tyrosine + H2O

Reactions in KEGG
  3-Methyl-L-tyrosine + Hydrogen peroxide <=> 3-Hydroxy-5-methyl-L-tyrosine + H2O (R10721)

Substrates
  3-methyl-L-tyrosine; H2O2

Products
  3-hydroxy-5-methyl-L-tyrosine; H2O

The enzyme described above: 3-methyl-L-tyrosine peroxygenase
EC 1.11.2.5
Class: Oxidoreductases > Acting on a peroxide as acceptor > Peroxygenases
Systematic name: 3-methyl-L-tyrosine:hydrogen-peroxide oxidoreductase (3-hydroxy-5-methyl-L-tyrosine-forming)
Also called: SfmD; SacD; 3-methyltyrosine peroxidase; 3-methyl-L-tyrosine peroxidase

Comment
  The heme-containing peroxygenase from the bacterium Streptomyces lavendulae is involved in biosynthesis of saframycin A, a potent antitumor antibiotic that belongs to the tetrahydroisoquinoline family.

Orthologs
  3-methyl-L-tyrosine peroxygenase (sfmD, K20208)

History
  EC 1.11.2.5 created 2014

References
  Tang MC et al. Characterization of SfmD as a Heme peroxidase that catalyzes the regioselective hydroxylation of 3-methyltyrosine to 3-hydroxy-5-methyltyrosine in saframycin A biosynthesis. J Biol Chem 287:5112-21 (2012) PMID:22187429
